Pathway figure: MiRNA targeted signaling pathways in four different important cells including plaque macrophage, platelet, monocyte and endothelial cell
Paper: Effects of statin on circulating microRNAome and predicted function regulatory network in patients with unstable angina. Jingjin Li, et al. BMC Med Genomics. 2015;8:12. PMC4364658, Figure 1
Candidate Homo sapiens genes, from OCR of the figure and alias matching: EGFR, NGF, RHO, APC, SKP2

Caption: MiRNA targeted signaling pathways in four different important cells including plaque macrophage, platelet, monocyte and endothelial cell. Bioinformatic analysis was used to find significantly upregulated miRNAs target genes. Those target genes were clustered based on SAGE genie and categorized into four cell types. Each cell specific genes were then functionally clustered according to Reactome pathway. The two steps were performed in DAVID functional clustering tools and the figure was generated using CytoScape. The pathway which was targeted by only one miRNA was not displayed.
